phosphoenolpyruvate carboxykinase (PCK1, UniProt P10963)

Organism: Saccharomyces cerevisiae S288C
EC: 4.1.1.49

Reactions catalysed:
Adenosine triphosphate + Oxalacetic acid <=> Adenosine diphosphate + Phosphoenolpyruvic acid